Reaction: N-Acetylneuraminate + Galactosylceramide <-> H2O + N-Acetylneuraminyl-galactosylceramide (SABIO-RK)
Pathways: Metabolic pathways; Sphingolipid metabolism
KEGG Reaction: R04018